# AZ1366
Type: synthetic organic

Targets:
1. poly(ADP-ribose) polymerase 1 [PARP1] (inhibitor, inhibition; pIC50 6.2; human; PMID 25815142)
2. poly(ADP-ribose) polymerase 2 [PARP2] (inhibitor, inhibition; pIC50 6.6; human; PMID 25815142)
3. tankyrase [TNKS] (inhibitor, inhibition; pIC50 8.1; human; PMID 25815142)
4. tankyrase 2 [TNKS2] (inhibitor, inhibition; pIC50 8.0; human; PMID 25815142)